Lipid sensor activity enabled by GLTP (Human)
GO-CAM causal activity model. Organism: Homo sapiens.

Steps, upstream to downstream:
1. protein-membrane adaptor activity, enabled by VAPA [direct assay: PMID 41856286]
   occurs in: endoplasmic reticulum membrane [PMID 41856286]
   part of: endoplasmic reticulum to Golgi vesicle-mediated transport [PMID 41856286]
   directly positively regulates (+) step 2 (GLTP lipid sensor activity) [direct assay: PMID 41856286]
2. lipid sensor activity, enabled by GLTP [direct assay: PMID 17980653]
   occurs in: cytosol [PMID 17980653]
   part of: regulation of glucosylceramide biosynthetic process (part of endoplasmic reticulum to Golgi vesicle-mediated transport) [PMID 17980653]
   small-molecule activator (+): beta-D-glucosylceramide

Gene products: GLTP, VAPA